S-Adenosyl-L-methionine + Esculetin <=> S-Adenosyl-L-homocysteine + Isoscopoletin
KEGG reaction R12842

[Equation]
S-Adenosyl-L-methionine + Esculetin <=> S-Adenosyl-L-homocysteine + Isoscopoletin

[Compounds]
- S-Adenosyl-L-methionine (C00019, C15H22N6O5S)
- S-Adenosyl-L-homocysteine (C00021, C14H20N6O5S)
- Esculetin (C09263, C9H6O4)
- Isoscopoletin (C18079, C10H8O4)

[Pathways]
- Biosynthesis of various plant secondary metabolites (map00999)

[Enzymes]
- (EC 2.1.1.-)

[Comment]
- O-methyltransferase

[References]
- Kim BG et al. Production of three O-methhylated esculetins with Escherichia coli expressing O-methyltransferase from poplar. Biosci Biotechnol Biochem 70:1269-72 (2006) PMID:16717435
